Organism: Pseudomonas aeruginosa PAO1
Location: Cytoplasmic
General function: metabolic process
Specific function: catalytic activity

Reactions:
Odd-Straight-Chain-234-Sat-FA + ATP + coenzyme A => Odd-Saturated-Fatty-Acyl-CoA + AMP + diphosphate
3-Methyl-Saturated-Fatty-Acids + coenzyme A + ATP => 3-Methyl-Saturated-Fatty-Acyl-CoA + AMP + diphosphate
Long-Chain-Fatty-Acids + coenzyme A + ATP => Long-Chain-Acyl-CoAs + diphosphate + AMP
CPD66-39 + coenzyme A + ATP => Saturated-Fatty-Acyl-CoA + diphosphate + AMP
R2OH-Straight-Chain-234-Sat-FA + ATP + coenzyme A => R2-2OH-Straight-Chain-234-Sat-FA-CoA + AMP + diphosphate
2-Me-Branched-234-Sat-FA + coenzyme A + ATP => 2-Me-Branched-234-Sat-Fatty-Acyl-CoA + diphosphate + AMP

Gene Ontology:
Function: catalytic activity
Process: metabolic process

Protein: probable AMP-binding enzyme (PA4198)